Dnajc5b-Sgta-Hsc70 complex
Mus musculus, CORUM

Functions: vesicle; membrane; synaptic transmission
Cell line: MIN6 cells
Purification: anti tag coimmunoprecipitation
Reference: PMID 17034881

Subunits (3):
- Dnajc5b (DnaJ heat shock protein family (Hsp40) member C5 beta): DnaJ homolog subfamily C member 5B
- Hspa8 (heat shock protein family A (Hsp70) member 8): Heat shock cognate 71 kDa protein
- Sgta (small glutamine-rich tetratricopeptide repeat (TPR)-containing, alpha): Small glutamine-rich tetratricopeptide repeat-containing protein alpha
